Dual roles of PNUTS in cancers
Targeting radiotherapy-induced inflammation in cancer metastasis: insights into immune modulation, therapeutic opportunities and radiogenomics. Ee Qian Lee, et al. Front Oncol. 2025;15(NA). PMC12588857, F2

The dual roles of PNUTS in cancers. (A) Under basal conditions, protein phosphatase 1 nuclear-targeting subunit (PNUTS) is predominantly localized in the nucleus, where it associates with protein phosphatase 1 (PP1) to regulate its activity. In response to irradiation-induced reactive oxygen species (ROS), PNUTS dissociates from PP1, allowing PP1 to dephosphorylate the retinoblastoma tumor suppressor protein (Rb). This dephosphorylation induces cell cycle arrest and promotes apoptosis, thereby suppressing metastasis. (B) In contrast, high-dose irradiation leads to PNUTS upregulation and increased binding to PP1, maintaining Rb in a phosphorylated (inactive) state. Additionally, PNUTS binds directly to phosphatase and tensin homolog (PTEN), sequestering it in the nucleus. This prevents PTEN from dephosphorylating phosphatidylinositol 3,4,5-trisphosphate (PIP3) to phosphatidylinositol 4,5-bisphosphate (PIP2), resulting in cytoplasmic accumulation of PIP3 and constitutive activation of the phosphoinositide 3-kinase (PI3K)/protein kinase B (Akt) signaling pathway. This, in turn, promotes tumor cell growth and metastasis. The figure was created using BioRender (https://BioRender.com)
